S-adenosyl-L-methionine biosynthesis in Beta vulgaris (Sugar beet)

Class: Amino-acid biosynthesis

Sub-pathway: S-adenosyl-L-methionine from L-methionine
Step 1 of 1: S-adenosylmethionine synthase 1, gene SAMS1, UniProt Q4H1G4, EC 2.5.1.6
  L-methionine + ATP + H2O = S-adenosyl-L-methionine + phosphate + diphosphate [RHEA:21080]
  Cofactors: Mn(2+), Mg(2+), Co(2+), K(+)
  Location: Cytoplasm
  Evidence for the pathway: by similarity
Step 1 of 1: S-adenosylmethionine synthase 2, gene SAMS2, UniProt Q4H1G3, EC 2.5.1.6
  L-methionine + ATP + H2O = S-adenosyl-L-methionine + phosphate + diphosphate [RHEA:21080]
  Cofactors: Mn(2+), Mg(2+), Co(2+), K(+)
  Location: Cytoplasm
  Function: Catalyzes the formation of S-adenosylmethionine from methionine and ATP. The reaction comprises two steps that are both catalyzed by the same enzyme: formation of S-adenosylmethionine (AdoMet) and triphosphate, and subsequent hydrolysis of the triphosphate (By similarity). May be involved in the synthesis of betain in response to abiotic stress such as high salinity (Ref.1).
  Evidence for the pathway: by similarity
